OR9G1 (olfactory receptor, family 9, subfamily G, member 1)
Signalling relations curated in SPIKE. Organism: Homo sapiens.

- Member of: Olfactory receptors-F9 (family)